csgDEFG
Escherichia coli K-12 MG1655, RegulonDB 14.5

Location: 1100851-1103196, reverse strand
Promoter sequences: the transcription start is the capital letter

Genes in order:
1. csgD (b1040): DNA-binding transcriptional dual regulator CsgD
2. csgE (b1039): curli assembly component CsgE
3. csgF (b1038): curli assembly component CsgF
4. csgG (b1037): curli secretion channel

Transcription units:
- csgD, csgE, csgF, csgG, from promoter csgDp2 (sigma70), start -139 from csgD, sequence tagttacatgtttaacacttgatttaagatttgtaatggctagattgaaatcagatgtaaTccattagttttatattttac; repressed by FliZ, DNA-binding transcriptional regulator RstA-phosphorylated. Weak evidence, PMID 17468243, 16816193.
- csgD, csgE, csgF, csgG, from promoter csgDp (sigma38), start -139 from csgD, sequence tagttacatgtttaacacttgatttaagatttgtaatggctagattgaaatcagatgtaaTccattagttttatattttac; repressed by FliZ, DNA-binding transcriptional regulator RstA-phosphorylated. Weak evidence, PMID 17468243, 16816193.
- csgD, csgE, csgF, csgG, from promoter csgDp3 (sigma38), start -148 from csgD, sequence agttacatttagttacatgtttaacacttgatttaagatttgtaatggctagattgaaatCagatgtaatccattagtttt; activated by ppGpp, RcdA, BasR-phosphorylated, Cra, CsgD, MlrA, IHF, OmpR-P, CRP-cyclic-AMP, BolA-phosphate; repressed by phosphorylatedBtsR, H-NS, MqsA, FliZ, CpxR-phosphorylated, DNA-binding transcriptional regulator RstA-phosphorylated, RcsAB, OmrA, GcvB, McaS, OmrB, RydC, RprA, RybB. Weak evidence, PMID 17468243, 23708798, 15743952, 21559929, 20466769, 29497416, 16816193, 29196655.
- csgD, csgE, csgF, csgG, from promoter csgDp1 (sigma70), start -148 from csgD, sequence agttacatttagttacatgtttaacacttgatttaagatttgtaatggctagattgaaatCagatgtaatccattagtttt; activated by IHF, MlrA, CsgD, Cra, BasR-phosphorylated, RcdA, CRP-cyclic-AMP, OmpR-P; repressed by CpxR-phosphorylated, FliZ, MqsA, H-NS, phosphorylatedBtsR, RcsAB, DNA-binding transcriptional regulator RstA-phosphorylated, OmrA, OmrB, McaS, RprA, GcvB, RydC, RybB. Weak evidence, PMID 17468243, 23708798, 32385082, 15743952, 21559929, 20466769, 29497416, 16816193, 29196655.
